MAP2K1 (Homo sapiens): relations recorded in INOH
These relations were computed from reaction records, so a cited paper may support only one of the underlying steps. Where INOH names a whole class, such as kinases, every member is listed, tested or not.

MAP2K1 changes the state of AKT1 [PMID 13678960, 15996891, 16303314]; AKT2 [PMID 13678960, 15996891, 16303314]; AKT3 [PMID 13678960, 15996891, 16303314].
MAP2K1 controls phosphorylation of AKT1 [PMID 15996891, 16303314]; AKT2 [PMID 15996891, 16303314]; AKT3 [PMID 15996891, 16303314].
MAP2K1 has its phosphorylation controlled by ARAF [PMID 7731726, 8131746, 8621729, 10206983, 10341237, 11042690 and 109 more]; BRAF [PMID 1330321, 7706312, 7731720, 7731726, 7760835, 7898932 and 151 more]; MAP3K1 [PMID 7935374, 8394352, 8631303, 9560161, 9765155, 10330161 and 3 more]; MAP3K7 [PMID 12217523, 12620219, 14665666]; RAF1 [PMID 1330321, 7706312, 7731720, 7731726, 7760835, 7898932 and 163 more].
MAP2K1 has its state changed by ARAF [PMID 7565670, 7565795, 7731720, 7731726, 7929275, 7935411 and 144 more]; BRAF [PMID 1330321, 7565670, 7565795, 7706312, 7731720, 7731726 and 191 more]; RAF1 [PMID 1330321, 7565670, 7565795, 7706312, 7731720, 7731726 and 200 more].